algU regulon
Pseudomonas aeruginosa PAO1, Abasy Atlas

Regulator gene: PA0762, RNA polymerase sigma factor AlgU

Activated targets (345):
- PA5121, hypothetical protein: weak evidence
- PA0880, ring-cleaving dioxygenase: weak evidence
- PA4308, hypothetical protein: weak evidence
- PA1743, hypothetical protein: weak evidence
- PA1745, hypothetical protein: weak evidence
- PA1744, hypothetical protein: weak evidence
- katE (PA2147), hydroperoxidase II: weak evidence
- PA3962, hypothetical protein: weak evidence
- PA5492.1, ribosome biogenesis GTP-binding protein YsxC: strong evidence
- PA3459, glutamine amidotransferase: weak evidence
- PA3458, transcriptional regulator: weak evidence
- PA2108, thiamine pyrophosphate protein: weak evidence
- PA3793, hypothetical protein: weak evidence
- PA3794, hypothetical protein: weak evidence
- PA3795, oxidoreductase: weak evidence
- PA4017, hypothetical protein: weak evidence
- PA2546, ring-cleaving dioxygenase: weak evidence
- PA2815, acyl-CoA dehydrogenase: weak evidence
- PA3819, hypothetical protein: strong evidence
- PA1324, hypothetical protein: weak evidence
- PA4881, hypothetical protein: weak evidence
- PA4880, bacterioferritin: weak evidence
- PA0598, hypothetical protein: weak evidence
- rpoH (PA0376), RNA polymerase factor sigma-32: strong evidence
- PA3076, hypothetical protein: weak evidence
- gcvT2 (PA2442), glycine cleavage system protein T2: weak evidence
- PA3274, hypothetical protein: weak evidence
- PA3270, hypothetical protein: weak evidence
- PA3273, hypothetical protein: weak evidence
- PA3177, hypothetical protein: weak evidence
- PA4345, hypothetical protein: weak evidence
- fbp (PA5110), fructose-1,6-bisphosphatase: weak evidence
- PA4343, major facilitator superfamily transporter: weak evidence
- PA5246, hypothetical protein: weak evidence
- PA0377, hypothetical protein: weak evidence
- PA3004, S-methyl-5'-thioinosine phosphorylase: weak evidence
- PA3001, glyceraldehyde-3-phosphate dehydrogenase: weak evidence
- PA2367, hypothetical protein: weak evidence
- amrZ (PA3385), alginate and motility regulator Z: strong evidence
- clpB (PA4542), ClpB protein: weak evidence
- PA3856, hypothetical protein: weak evidence
- PA0329, hypothetical protein: weak evidence
- PA2417, transcriptional regulator: weak evidence
- tal (PA2796), transaldolase B: strong evidence
- osmE (PA4876), OsmE family transcriptional regulator: weak evidence
- PA2583, sensor/response regulator hybrid protein: weak evidence
- purN (PA0944), phosphoribosylglycinamide formyltransferase: weak evidence
- PA1605, hypothetical protein: weak evidence
- PA2152, trehalose synthase: weak evidence
- PA0137, ABC transporter permease: weak evidence
- PA0136, ABC transporter ATP-binding protein: weak evidence
- PA0134, guanine deaminase: weak evidence
- phnC2 (PA3384), phosphonate ABC transporter ATP-binding protein: weak evidence
- PA1958, transporter: weak evidence
- PA1957, hypothetical protein: weak evidence
- PA0138, ABC transporter permease: weak evidence
- poxB (PA5297), pyruvate dehydrogenase (cytochrome): weak evidence
- PA4639, hypothetical protein: weak evidence
- ruvB (PA0967), Holliday junction DNA helicase RuvB: weak evidence
- PA0856, hypothetical protein: strong evidence
- PA1288, hypothetical protein: weak evidence
- mutM (PA0357), formamidopyrimidine-DNA glycosylase: weak evidence
- PA3042, hypothetical protein: weak evidence
- PA3040, hypothetical protein: weak evidence
- PA3041, hypothetical protein: weak evidence
- alg44 (PA3542), alginate biosynthesis protein Alg44: strong evidence
- PA4313, hypothetical protein: weak evidence
- PA4312, hypothetical protein: weak evidence
- PA4311, hypothetical protein: weak evidence
- ftsE (PA0374), cell division protein FtsE: weak evidence
- ftsY (PA0373), signal recognition particle receptor FtsY: weak evidence
- ftsX (PA0375), cell division protein FtsX: weak evidence
- phuR (PA4710), heme/hemoglobin uptake outer membrane receptor PhuR: strong evidence
- lolD (PA2987), ABC transporter ATP-binding protein: weak evidence
- PA2895, hypothetical protein: weak evidence
- PA3952, hypothetical protein: strong evidence
- PA5473, hypothetical protein: weak evidence
- PA5472, hypothetical protein: weak evidence
- PA1170, hypothetical protein: weak evidence
- PA3460, acetyltransferase: weak evidence
- PA3461, hypothetical protein: weak evidence
- mrcB (PA4700), penicillin-binding protein 1B: weak evidence
- sltB1 (PA4001), soluble lytic transglycosylase B: weak evidence
- blc (PA5107), outer membrane lipoprotein Blc: weak evidence
- PA0071, hypothetical protein: weak evidence
- PA2559, hypothetical protein: weak evidence
- PA0371, hypothetical protein: weak evidence
- PA0370, hypothetical protein: weak evidence
- PA0372, zinc protease: weak evidence
- PA2365, hypothetical protein: weak evidence
- PA2366, uricase: weak evidence
- uppP (PA1959), undecaprenyl pyrophosphate phosphatase: weak evidence
- PA2368, hypothetical protein: weak evidence
- PA2369, hypothetical protein: weak evidence
- PA2414, L-sorbosone dehydrogenase: weak evidence
- PA2415, hypothetical protein: weak evidence
- PA2164, glycosyl hydrolase: weak evidence
- PA2162, malto-oligosyltrehalose synthase: weak evidence
- PA2163, 4-alpha-glucanotransferase: weak evidence
- PA2160, glycosyl hydrolase: weak evidence
- PA2161, hypothetical protein: weak evidence
- argB (PA5323), acetylglutamate kinase: weak evidence
- PA2169, hypothetical protein: weak evidence
- PA4172, nuclease: weak evidence
- PA4171, protease: weak evidence
- PA4170, hypothetical protein: weak evidence
- pgk (PA0552), phosphoglycerate kinase: weak evidence
- PA3734, hypothetical protein: weak evidence
- PA2526, resistance-nodulation-cell division (RND) efflux transporter: weak evidence
- PA2527, resistance-nodulation-cell division (RND) efflux transporter: weak evidence
- PA2525, hypothetical protein: weak evidence
- PA2528, resistance-nodulation-cell division (RND) efflux membrane fusion protein: weak evidence
- PA1857, hypothetical protein: weak evidence
- treA (PA2416), trehalase: weak evidence
- PA2706, hypothetical protein: weak evidence
- PA2704, transcriptional regulator: weak evidence
- PA2705, hypothetical protein: weak evidence
- PA0962, DNA-binding stress protein: weak evidence
- PA1323, hypothetical protein: weak evidence
- PA3012, hypothetical protein: weak evidence
- PA0805, hypothetical protein: weak evidence
- PA2986, hypothetical protein: weak evidence
- PA5109, hypothetical protein: weak evidence
- PA5108, hypothetical protein: weak evidence
- PA4458, hypothetical protein: weak evidence
- galU (PA2023), UTP-glucose-1-phosphate uridylyltransferase: weak evidence
- clsB (PA2155), cardiolipin synthase 2: weak evidence
- PA4698, hypothetical protein: weak evidence
- PA4699, hypothetical protein: weak evidence
- PA2798, two-component response regulator: weak evidence
- PA2797, hypothetical protein: weak evidence
- PA0333, hypothetical protein: weak evidence
- PA0332, hypothetical protein: weak evidence
- PA2883, hypothetical protein: weak evidence
- kguD (PA2263), 2-hydroxyacid dehydrogenase: weak evidence
- kguK (PA2261), 2-ketogluconate kinase: weak evidence
- surA (PA0594), peptidyl-prolyl cis-trans isomerase SurA: weak evidence
- PA5037, hypothetical protein: weak evidence
- PA1615, lipase: weak evidence
- PA1616, hypothetical protein: weak evidence
- ku (PA2150), hypothetical protein: weak evidence
- PA4033, hypothetical protein: strong evidence
- nalD (PA3574), NalD protein: weak evidence
- PA2751, hypothetical protein: weak evidence
- acnA (PA1562), aconitate hydratase: weak evidence
- PA3204, two-component response regulator: weak evidence
- PA3203, hypothetical protein: weak evidence
- nagZ (PA3005), beta-hexosaminidase: weak evidence
- PA5245, glutamine amidotransferase: weak evidence
- pfpI (PA0355), protease PfpI: weak evidence
- osmC (PA0059), osmotically inducible protein OsmC: strong evidence
- PA4788, hypothetical protein: weak evidence
- PA4786, 3-ketoacyl-ACP reductase: weak evidence
- PA0567, hypothetical protein: weak evidence
- PA3649, zinc metalloprotease: weak evidence
- adcA (PA4843), two-component response regulator: weak evidence
- PA3762, hypothetical protein: weak evidence
- PA3888, ABC transporter permease: weak evidence
- PA3889, ABC transporter: weak evidence
- csrA (PA0905), carbon storage regulator: strong evidence
- dksA (PA4723), suppressor protein DksA: strong evidence
- PA5146, hypothetical protein: weak evidence
- PA5148, hypothetical protein: weak evidence
- PA4713, hypothetical protein: weak evidence
- aroB (PA5038), 3-dehydroquinate synthase: weak evidence
- PA4717, hypothetical protein: weak evidence
- PA4714, hypothetical protein: weak evidence
- ppgL (PA4204), periplasmic gluconolactonase, PpgL: weak evidence
- PA2754, hypothetical protein: weak evidence
- PA1408, hypothetical protein: weak evidence
- PA4394, hypothetical protein: weak evidence
- PA0833, hypothetical protein: weak evidence
- PA4390, hypothetical protein: weak evidence
- PA2884, hypothetical protein: weak evidence
- PA3940, DNA binding protein: weak evidence
- PA2881, two-component response regulator: weak evidence
- PA3945, hypothetical protein: weak evidence
- PA2882, two-component sensor: weak evidence
- PA3378, hypothetical protein: weak evidence
- PA3379, carbon-phosphorus lyase complex subunit: weak evidence
- PA2281, transcriptional regulator: weak evidence
- PA3374, hypothetical protein: weak evidence
- PA5566, hypothetical protein: weak evidence
- PA3376, phosphonate C-P lyase system protein PhnK: weak evidence
- PA3377, hypothetical protein: weak evidence
- PA3372, carbon-phosphorus lyase complex accessory protein: weak evidence
- nhaP (PA3887), Na+/H+ antiporter NhaP: weak evidence
- pcaC (PA0232), gamma-carboxymuconolactone decarboxylase: weak evidence
- PA1659, hypothetical protein: weak evidence
- PA1658, hypothetical protein: weak evidence
- PA1657, hypothetical protein: weak evidence
- PA1656, hypothetical protein: weak evidence
- PA0061, hypothetical protein: weak evidence
- PA0060, hypothetical protein: weak evidence
- PA0062, hypothetical protein: weak evidence
- PA3375, ABC transporter ATP-binding protein: weak evidence
- mucC (PA0765), positive regulator for alginate biosynthesis MucC: weak evidence
- mucB (PA0764), negative regulator for alginate biosynthesis MucB: strong evidence
- mucA (PA0763), anti-sigma factor MucA: strong evidence
- mucD (PA0766), serine protease MucD: weak evidence
- PA2371, ClpA/B-type protease: weak evidence
- PA2370, hypothetical protein: weak evidence
- PA2175, hypothetical protein: weak evidence
- PA2176, hypothetical protein: weak evidence
- PA2172, hypothetical protein: weak evidence
- PA4842, hypothetical protein: weak evidence
- PA4841, hypothetical protein: weak evidence
- PA1832, protease: weak evidence
- PA0886, C4-dicarboxylate transporter: weak evidence
- PA0885, C4-dicarboxylate transporter: weak evidence
- PA0884, C4-dicarboxylate-binding protein: weak evidence
- PA1578, hypothetical protein: weak evidence
- PA1579, hypothetical protein: weak evidence
- PA0881, hypothetical protein: weak evidence
- PA1270, hypothetical protein: weak evidence
- PA1577, hypothetical protein: weak evidence
- PA1571, hypothetical protein: weak evidence
- PA1572, hypothetical protein: weak evidence
- PA1573, hypothetical protein: weak evidence
- mutY (PA5147), A / G specific adenine glycosylase: weak evidence
- PA5212, hypothetical protein: weak evidence
- PA3094, transcriptional regulator: weak evidence
- ptxR (PA2258), transcriptional regulator PtxR: weak evidence
- PA3093, hypothetical protein: weak evidence
- davD (PA0265), succinate-semialdehyde dehydrogenase I: weak evidence
- PA0597, nucleotidyl transferase: weak evidence
- PA0596, hypothetical protein: weak evidence
- PA3256, oxidoreductase: weak evidence
- glgA (PA2165), glycogen synthase: weak evidence
- glgB (PA2153), glycogen branching protein: weak evidence
- glgE (PA2151), hypothetical protein: weak evidence
- glgP (PA2144), glycogen phosphorylase: weak evidence
- fabA (PA1610), 3-hydroxydecanoyl-ACP dehydratase: weak evidence
- fabB (PA1609), 3-oxoacyl-ACP synthase: weak evidence
- ivy (PA3902), hypothetical protein: strong evidence
- gpsA (PA1614), NAD(P)H-dependent glycerol-3-phosphate dehydrogenase: weak evidence
- PA2988, hypothetical protein: weak evidence
- gpmI (PA5131), phosphoglyceromutase: weak evidence
- PA3612, hypothetical protein: weak evidence
- PA3611, hypothetical protein: weak evidence
- PA0878, hypothetical protein: weak evidence
- PA0879, acyl-CoA dehydrogenase: weak evidence
- PA4923, hypothetical protein: weak evidence
- dsbA (PA5489), thiol:disulfide interchange protein DsbA: weak evidence
- pqqH (PA1990), PqqH protein: weak evidence
- PA5488, hypothetical protein: weak evidence
- PA5526, hypothetical protein: weak evidence
- PA5487, hypothetical protein: weak evidence
- PA4338, acyltransferase: weak evidence
- PA1594, hypothetical protein: weak evidence
- PA1592, hypothetical protein: strong evidence
- PA1593, hypothetical protein: weak evidence
- lptF (PA3692), lipotoxon F LptF: strong evidence
- lptA (PA0005), lysophosphatidic acid acyltransferase, LptA: strong evidence
- lptB (PA4461), ABC transporter ATP-binding protein: strong evidence
- PA0309, hypothetical protein: weak evidence
- PA0658, short-chain dehydrogenase: weak evidence
- pilO (PA5042), type 4 fimbrial biogenesis protein PilO: weak evidence
- mreB (PA4481), rod shape-determining protein MreB: weak evidence
- mreC (PA4480), rod shape-determining protein MreC: weak evidence
- mreD (PA4479), rod shape-determining protein MreD: weak evidence
- PA2135, transporter: weak evidence
- PA0157, resistance-nodulation-cell division (RND) efflux membrane fusion protein: weak evidence
- PA0156, resistance-nodulation-cell division (RND) efflux membrane fusion protein: weak evidence
- PA0158, resistance-nodulation-cell division (RND) efflux transporter: weak evidence
- oprF (PA1777), porin: strong evidence
- rnd (PA1294), ribonuclease D: weak evidence
- mifR (PA5511), MifR protein: weak evidence
- mifS (PA5512), MifS protein: weak evidence
- PA5258, hypothetical protein: weak evidence
- PA4877, hypothetical protein: weak evidence
- PA4874, hypothetical protein: weak evidence
- sotB (PA4113), sugar efflux transporter: weak evidence
- PA4879, hypothetical protein: weak evidence
- phnE (PA3382), phosphonate transporter PhnE: weak evidence
- phnN (PA3373), hypothetical protein: weak evidence
- alg8 (PA3541), alginate biosynthesis protein Alg8: strong evidence
- PA3891, ABC transporter ATP-binding protein: weak evidence
- PA3890, ABC transporter permease: weak evidence
- PA3710, GMC-type oxidoreductase: weak evidence
- PA3069, hypothetical protein: weak evidence
- PA1870, hypothetical protein: weak evidence
- opgG (PA5078), glucan biosynthesis protein G: weak evidence
- PA3262, FkbP-type peptidyl-prolyl cis-trans isomerase: strong evidence
- algZ (PA5262), alginate biosynthesis protein AlgZ/FimS: strong evidence
- algX (PA3546), alginate biosynthesis protein AlgX: strong evidence
- algR (PA5261), alginate biosynthesis regulatory protein AlgR: strong evidence
- algU (PA0762), RNA polymerase sigma factor AlgU: strong evidence
- algJ (PA3549), alginate o-acetyltransferase AlgJ: strong evidence
- algK (PA3543), alginate biosynthetic protein AlgK: strong evidence
- algI (PA3548), alginate o-acetyltransferase AlgI: strong evidence
- algL (PA3547), poly(beta-D-mannuronate) lyase: strong evidence
- algB (PA5483), two-component response regulator AlgB: strong evidence
- algC (PA5322), phosphomannomutase: strong evidence
- algA (PA3551), phosphomannose isomerase / guanosine 5'-diphospho-D-mannose pyrophosphorylase: strong evidence
- algF (PA3550), alginate o-acetyltransferase AlgF: strong evidence
- algG (PA3545), alginate-c5-mannuronan-epimerase AlgG: strong evidence
- algD (PA3540), GDP-mannose 6-dehydrogenase AlgD: strong evidence
- algE (PA3544), Alginate production outer membrane protein AlgE: strong evidence
- bolA (PA0857), morphogene protein BolA: strong evidence
- PA0943, hypothetical protein: weak evidence
- PA2485, hypothetical protein: weak evidence
- PA2484, hypothetical protein: weak evidence
- PA2486, hypothetical protein: weak evidence
- ppk (PA5242), polyphosphate kinase: weak evidence
- pvdH (PA2413), diaminobutyrate--2-oxoglutarate aminotransferase: weak evidence
- PA1053, hypothetical protein: strong evidence
- PA4575, hypothetical protein: weak evidence
- PA5514, beta-lactamase: weak evidence
- PA1111, hypothetical protein: weak evidence
- PA1116, hypothetical protein: weak evidence
- PA1114, hypothetical protein: weak evidence
- PA1115, hypothetical protein: weak evidence
- PA0356, hypothetical protein: weak evidence
- PA0354, hypothetical protein: weak evidence
- PA2434, hypothetical protein: weak evidence
- pckA (PA5192), phosphoenolpyruvate carboxykinase: weak evidence
- PA2433, hypothetical protein: weak evidence
- PA0681, HxcT pseudopilin: weak evidence
- PA0682, HxcX atypical pseudopilin: weak evidence
- PA5291, choline transporter: strong evidence
- PA5290, hypothetical protein: weak evidence
- PA5428, transcriptional regulator: weak evidence
- PA2143, hypothetical protein: weak evidence
- PA2146, hypothetical protein: weak evidence
- PA2148, hypothetical protein: weak evidence
- PA2149, hypothetical protein: weak evidence
- PA2265, gluconate dehydrogenase: weak evidence
- azu (PA4922), azurin: weak evidence
- PA0537, hypothetical protein: weak evidence
- PA0536, hypothetical protein: weak evidence
- PA3691, hypothetical protein: weak evidence
- PA3992, hypothetical protein: weak evidence
- PA3386, hypothetical protein: weak evidence
- PA3381, transcriptional regulator: weak evidence
- PA3380, hypothetical protein: weak evidence
- PA3383, phosphonate ABC transporter substrate-binding protein: weak evidence
- sdaA (PA2443), L-serine dehydratase: weak evidence
- PA1833, oxidoreductase: weak evidence
- PA0225, transcriptional regulator: weak evidence
- PA3039, transporter: weak evidence
- PA0883, acyl-CoA lyase subunit beta: weak evidence
- PA1295, hypothetical protein: weak evidence
- PA3031, hypothetical protein: weak evidence
- PA0882, hypothetical protein: weak evidence

Repressed targets (1):
- fleQ (PA1097), transcriptional regulator FleQ: strong evidence

Targets with no stated sign (11):
- gltR (PA3192), two-component response regulator GltR: strong evidence
- cbrB (PA4726), two-component response regulator CbrB: strong evidence
- vfr (PA0652), cAMP-regulatory protein: strong evidence
- PA2896, RNA polymerase sigma factor: weak evidence
- ppyR (PA2663), psl and pyoverdine operon regulator, PpyR: strong evidence
- kinB (PA5484), two-component sensor: strong evidence
- anr (PA1544), transcriptional regulator Anr: strong evidence
- lasR (PA1430), transcriptional regulator LasR: strong evidence
- PA2177, sensor/response regulator hybrid protein: strong evidence
- PA5181.1, ncRNA: strong evidence
- pyrR (PA0403), bifunctional pyrimidine regulatory protein PyrR/uracil phosphoribosyltransferase: strong evidence
